Organism: Staphylococcus aureus (strain N315)

Sub-pathway: D-glyceraldehyde 3-phosphate and acetaldehyde from 2-deoxy-alpha-D-ribose 1-phosphate
Step 1 of 2: Phosphopentomutase, gene deoB (SA0134), UniProt P99100, EC 5.4.2.7
  2-deoxy-alpha-D-ribose 1-phosphate = 2-deoxy-D-ribose 5-phosphate [RHEA:27658]
  alpha-D-ribose 1-phosphate = D-ribose 5-phosphate [RHEA:18793]
  Cofactors: Mn(2+)
  Location: Cytoplasm
  Evidence for the pathway: by sequence model
Step 2 of 2: Deoxyribose-phosphate aldolase 1, gene deoC1 (SA0133), UniProt P99102, EC 4.1.2.4
  2-deoxy-D-ribose 5-phosphate = D-glyceraldehyde 3-phosphate + acetaldehyde [RHEA:12821]
  Location: Cytoplasm
  Function: Catalyzes a reversible aldol reaction between acetaldehyde and D-glyceraldehyde 3-phosphate to generate 2-deoxy-D-ribose 5-phosphate.
  Evidence for the pathway: by sequence model
Step 2 of 2: Deoxyribose-phosphate aldolase 2, gene deoC2 (SA1939), UniProt P99174, EC 4.1.2.4
  2-deoxy-D-ribose 5-phosphate = D-glyceraldehyde 3-phosphate + acetaldehyde [RHEA:12821]
  Location: Cytoplasm
  Function: Catalyzes a reversible aldol reaction between acetaldehyde and D-glyceraldehyde 3-phosphate to generate 2-deoxy-D-ribose 5-phosphate.
  Evidence for the pathway: by sequence model

Pathway: 2-deoxy-D-ribose 1-phosphate degradation (carbohydrate degradation) in Staphylococcus aureus (strain N315).
